Protein: Trpv1 (transient receptor potential cation channel, subfamily V, member 1)
Species: Rattus norvegicus
Database: PhosphoSitePlus regulatory sites
Protein type: Channel, cation; Membrane protein, integral; Membrane protein, multi-pass; Receptor, misc.
UniProt: O35433

Modified sites with a known effect (8):
- S116 phosphorylation: PRLYDRRsIFDAVAQ | function: receptor desensitization, altered | PMID 12194871
- Y199 phosphorylation: ASYTDSYyKGQTALH | domain Ank_2 | function: activity, induced | note: altered desensitization | PMID 17582331
- T370 phosphorylation: RHLSRKFtEWAYGPV | function: molecular association, regulation; receptor desensitization, altered | protein binding: ARRB2 iso2 (induced) | PMID 15691846; 23360390
- T406 phosphorylation: IAYSSSEtPNRHDML | function: receptor desensitization, inhibited; molecular association, regulation; intracellular localization; protein conformation; activity, inhibited; phosphorylation | protein binding: KIF13B (induced) | note: modulates oral pain related responses transduced via the TRPV1 channel, response of TRPV1 to heat is altered in the T406D mutant, modulates voltage-dependence | PMID 17194758; 26376215; 26902776
- S502 phosphorylation: YFLQRRPsLKSLFVD | domain Ion_trans | function: activity, induced; receptor desensitization, inhibited; receptor desensitization, altered | protein binding: RNUXA (induced) | PMID 12761211; 14523239; 14630912; 14973326; 15003856; 15375192; 18495351; 22933780; 32345612; 33180962
- T704 phosphorylation: WKLQRAItILDTEKS | function: activity, induced; receptor desensitization, altered | protein binding: RNUXA (induced) | PMID 14523239; 14630912; 17869438; 33180962
- S800 phosphorylation: VPLLRDAsTRDRHAT | function: activity, induced; receptor desensitization, inhibited; molecular association, regulation; receptor desensitization, altered | process: cytoskeletal reorganization | protein binding: TUBA1A (disrupted) | PMID 12761211; 14523239; 14973326; 15003856; 18001466; 18391945; 18495351; 21480900; 22933780; 25451626; 32345612
- K822 sumoylation: KHYTGSLkPEDAEVF | function: phosphorylation | note: induces phosphorylation at S800 | PMID 29670121
